gdf2 (ZFIN:ZDB-GENE-100107-1)
Organism: Danio rerio
Type: Gene Ontology causal activity model

Annotated activities:
- gdf2 acts causally upstream of or within angiogenesis [mutant phenotype: PMID 23972370]